Relations of Homo sapiens PIK3C2A in HumanCyc, through Pathway Commons
These relations were computed from reaction records, so a cited paper may support only one of the underlying steps.

PIK3C2A catalyses a step that follows the step catalysed by INPP5E [PMID 7624799, 7713498, 7721860, 7761412, 8246984, 8634694 and 12 more]; INPP5F [PMID 9337861, 11274189].
PIK3C2A catalyses a step that precedes the step catalysed by INPP4A [PMID 7608176, 7624799, 8132601, 9113989, 9286278, 9295334 and 14 more]; INPP4B [PMID 7608176, 7624799, 9113989, 9286278, 9295334, 9337861 and 13 more].